Pathway figure: Resveratrol-Mediated Neurogenesis
Paper: The effect of maternal polyphenol intake on foetal neurodevelopment in rodent models: a narrative review. Kyungseo Won, et al. J Nutr Sci. 2026;15(NA). PMC13126073, F1
Text mining of the figure suggests these Homo sapiens genes: BDNF, SIRT1, OLIG1, SOX2

Caption: Mechanisms of Resveratrol-Mediated Neurogenesis. (a), Chemical structure of resveratrol. (b) Mechanistic illustration of resveratrol-mediated neurodevelopmental pathways. Resveratrol activates AMPK, which increases NAD+ levels, subsequently activating SIRT1. SIRT1 activation leads to NF-κB suppression downregulating pro-inflammatory cytokines such as IL-1β and TNF-α. In addition, SIRT1 supports mitochondrial integrity by upregulating the anti-apoptotic proteins Bcl-2 and Bcl-xL, inhibiting cytochrome c release, and preventing apoptosis. p-AKT further enhances cell survival under stress. Resveratrol increases BDNF and synapsin-1, strengthening the synaptic plasticity that is critical for learning and memory. Sox2 and Olig1, regulated through SIRT1 signalling, support neurogenesis and myelination, respectively, contributing to neuronal resilience and efficient signal transmission. Illustration by BioRender. AMPK: AMP-activated protein kinase; BDNF: brain-derived neurotrophic factor, Bcl-2: B-cell leukaemia/lymphoma 2, Bcl-xL: B-cell lymphoma-extra large, IL: interleukin, NAD: nicotinamide adenine dinucleotide, NF-κB: nuclear factor kappa-light-chain-enhancer of activated B cells, Olig1: oligodendrocyte transcription factor 1, SIRT: Sirtuin 1, Sox2: SRY-Box transcription factor 2, TNF: tumour necrosis factor, p-AKT: phosphorylated RAC-alpha serine/threonine-protein kinase
